MNXR193351: oleoyl-[acyl-carrier-protein] hydrolase

Reaction: a 14-methylpentadecanoyl-[acp] (MNXM1133798) + H2O (WATER) = 14-methylpentadecanoic acid (MNXM58105) + a soluble [acyl-carrier protein] (MNXM740695)
Mass and charge balanced.
Compounds:
- a 14-methylpentadecanoyl-[acp] (MNXM1133798; metacycM:14-Methylpentadecanoyl-ACPs), C30H55N3O9PS*2, charge -1, SMILES [*]N[C@@H](COP(=O)([O-])OCC(C)(C)[C@@H](O)C(=O)NCCC(=O)NCCSC(=O)CCCCCCCCCCCCC(C)C)C([*])=O
- H2O (WATER; mnx:WATER), H2O, charge 0, SMILES [H]O[H]
- 14-methylpentadecanoic acid (MNXM58105; chebi:84890), C16H32O2, charge 0, SMILES CC(C)CCCCCCCCCCCCC(=O)O
- a soluble [acyl-carrier protein] (MNXM740695; metacycM:ACP), C14H25N3O8PS*2, charge -1, SMILES [*]N[C@@H](COP(=O)([O-])OCC(C)(C)[C@@H](O)C(=O)NCCC(=O)NCCS)C([*])=O
EC numbers: 3.1.2.14 (oleoyl-[acyl-carrier-protein] hydrolase)

The same reaction in each source database:
- MetaCyc RXN-21706: a 14-methylpentadecanoyl-[acp] + H2O => 14-methylpentadecanoate + a soluble [acyl-carrier protein] + H+
